5-Phosphomononucleotides (cpd22160) in ModelSEED biochemistry

formula C5H6O9P2R2, charge -4; SMILES *[C@@H]1[C@H](OP(=O)([O-])[O-])[C@@H](COP(=O)([O-])[O-])O[C@H]1*

Synonyms: a 5'-phosphomononucleotide

MetaCyc 5-Phosphomononucleotides

Formed in:
- H2O + Polynucleotide-Holder <=> 5-Phosphomononucleotides + 5-phosphooligonucleotides (rxn17857, EC 3.1.30.1, 3.1.30.2)
- Double-Stranded-DNAs <=> 5-Phosphomononucleotides + Single-Stranded-DNAs (rxn26089, EC 3.1.11.-)
- H2O + Double-Stranded-DNAs <=> 5-Phosphomononucleotides + Single-Stranded-DNAs (rxn47648)